MNXR200307: reaction in the MetaNetX namespace

Reaction: cyclosporin A (MNXM1371321) + a [SimA non-ribosomal peptide synthase] (MNXM1563123) + H(+) (MNXM1) = a [SimA NRPS]-intermediate 11 (MNXM1563114)
Mass and charge balanced.

The same reaction in each source database:
- MetaCyc RXN-23806: a [SimA NRPS]-intermediate 11 => cyclosporin A + a [SimA non-ribosomal peptide synthase] + H+
